Organism: Homo sapiens

Regulation collected from pathway and interaction resources:
- EGFR (Epidermal growth factor receptor) inhibits (majority of sources) or activates [this gene product] [BioGRID, HPRD, HPRD-phos, InnateDB, IntAct, Lit-BM-17, PhosphoPoint, PhosphoSite, SIGNOR, SPIKE, Sparser, Wang, iPTMnet, phosphoELM; PMID 12359306, 14960328, 12153558, 16497976, 17016520, 17287340, 17389395, 18578522, 18669648, 18707149, 19901323, 20068231, 16799092, 20029029, 24658140, 25402006, 15866726, 3415247, 7925415, 17145710]
- INSR (Insulin receptor) inhibits [this gene product] [HPRD, HPRD-phos, PhosphoPoint, PhosphoSite, SIGNOR, iPTMnet, phosphoELM; PMID 12153558, 16497976, 17016520, 17287340, 17389395, 18578522, 18669648, 18707149, 19901323, 20068231, 8639568, 3415247, 2843348]
- MAP3K7 (Mitogen-activated protein kinase kinase kinase 7) acts on [this gene product] [ACSN, PhosphoPoint; PMID 11274345, 11796223, 14741051, 15036616, 17593948, 18235236, 18855897, 19136967, 19608982, 2550447]
- CSNK2A1 (Casein kinase II subunit alpha) inhibits [this gene product] [HPRD, PhosphoPoint, PhosphoSite, SIGNOR; PMID 11827172, 1520270, 8206911, 8639568, 17173306, 17329434, 25108821, 26675311]
- CCP110 (Centriolar coiled-coil protein of 110 kDa) activates [this gene product] [IntAct, Lit-BM-17, SIGNOR; PMID 16760425, 17719545, 18694559, 26638075, 27173435]
- CAMK1 (Calcium/calmodulin-dependent protein kinase type 1) acts on [this gene product] [DIP, HPRD, PhosphoPoint; PMID 20668654, 12475216, 7559563]
- CSNK2A2 (Casein kinase II subunit alpha') acts on [this gene product] [HPRD, PhosphoPoint; PMID 1520270, 8206911, 8639568]
- FER (Tyrosine-protein kinase Fer) acts on [this gene product] [HPRD, PhosphoPoint; PMID 10411641, 3350007, 3472906]
- MYLK (Myosin light chain kinase, smooth muscle) acts on [this gene product] [BioGRID, HPRD, Lit-BM-17, PhosphoPoint, REACH; PMID 1519061, 7947686, 8806714]
- CAMK2G (Calcium/calmodulin-dependent protein kinase type II subunit gamma) acts on [this gene product] [BioGRID, DIP, HPRD, PhosphoPoint, Wang; PMID 10860555, 20668654]
- CAMKK2 (Calcium/calmodulin-dependent protein kinase kinase 2) acts on [this gene product] [HPRD, PhosphoPoint; PMID 11395482, 9822657]
- PHKG1 (Phosphorylase b kinase gamma catalytic chain, skeletal muscle/heart isoform) acts on [this gene product] [HINT, HPRD, PhosphoPoint, Wang; PMID 38548794, 2507540]
- CAMK4 (Calcium/calmodulin-dependent protein kinase type IV) activates [this gene product] [DIP, Wang; PMID 20668654]
- CAMKK1 (Calcium/calmodulin-dependent protein kinase kinase 1) acts on [this gene product] [HPRD, PhosphoPoint; PMID 7642608]
- DRD2 (Dopamine receptor D2) acts on [this gene product] [Cellinker; PMID 19632986]
- GRK1 (Rhodopsin kinase GRK1) acts on [this gene product] [HPRD, PhosphoPoint; PMID 9753452]
- GRK4 (G protein-coupled receptor kinase 4) acts on [this gene product] [HPRD, PhosphoPoint; PMID 9092566]
- IKBKE (Inhibitor of nuclear factor kappa-B kinase subunit epsilon) acts on [this gene product] [PhosphoPoint, SPIKE; PMID 17145710]
- JAK2 (Tyrosine-protein kinase JAK2) activates (majority of sources) or inhibits [this gene product] [REACH, Wang; PMID 19341767]
- OBSCN (Obscurin) acts on [this gene product] [HPRD, PhosphoPoint; PMID 11448995]
- TTN (Titin) acts on [this gene product] [HPRD, PhosphoPoint; PMID 11178895]
- Signalling regulators without a cited paper, each activates [this gene product]: CHRNE, INPP5J, PDGFRA, PLCB1, PLCG1 [Cui2007, Wang]; EGF, MTOR [Wang]; RAP1A, TERF2IP [KEGG]
- Signalling regulators without a cited paper, each acts on [this gene product]: CHUK, IKBKB, MAP3K1, MAP3K14, MAP3K3, MAP3K8, RIPK2, RIPK3, TBK1 [PhosphoPoint]
- Signalling regulators without a cited paper, each activates (majority of sources) or inhibits [this gene product]: IFNG, IFNGR1, JAK1 [Wang]
- Signalling regulators without a cited paper, each inhibits [this gene product]: PPP1CA, PPP1CB, PPP1CC, PPP1R3A, PPP1R3B, PPP1R3C, PPP1R3D [Wang]
- AR (Androgen receptor) induces transcription of [this gene product] [ExTRI, HTRIdb; PMID 16619263, 20610535]
- E2F4 (Transcription factor E2F4) induces transcription of [this gene product] [DoRothEA-A, HTRIdb, JASPAR, PAZAR, RegNetwork, TRED, DoRothEA confidence A; PMID 17531812]
- FOXP3 (Forkhead box protein P3) regulates transcription of [this gene product] [HTRIdb; PMID 20554955]
- Transcription factors without a cited paper, each regulates transcription of [this gene product]: E2F1 [JASPAR, RegNetwork, TRED, DoRothEA confidence C]
- Phosphorylation at Thr80 by CSNK2A1 [PhosphoSite, SIGNOR, phosphoELM; PMID 26675311]; CSNK2A2 [KEA, phosphoELM; PMID 92065884]
- Phosphorylation at Ser82 by CSNK2A1 [PhosphoSite, SIGNOR; PMID 26675311]
- Phosphorylation at Tyr100 by EGFR [BEL-Large-Corpus, HPRD, KEA, PhosphoSite, SIGNOR, Sparser, phosphoELM; PMID 12153558, 16497976, 17016520, 17287340, 17389395, 18578522, 18669648, 18707149, 19901323, 20068231, 15592455, 2843348, 7925415, 8639568, 15212693, 15866726, 3415247]; INSR [HPRD, KEA, PhosphoSite, SIGNOR, phosphoELM; PMID 12153558, 16497976, 17016520, 17287340, 17389395, 18578522, 18669648, 18707149, 19901323, 20068231, 15592455, 2843348, 7925415, 8639568, 3415247]
- Phosphorylation at Ser102 by CSNK2A1 [PhosphoSite, SIGNOR, phosphoELM; PMID 26675311]; CSNK2A2 [KEA, phosphoELM; PMID 92065884]
- Phosphorylation at Thr118 by CSNK2A1 [PhosphoSite, SIGNOR; PMID 26675311]
- Phosphorylation at Tyr139 by INSR [HPRD, KEA; PMID 8639568]
- Binding partners, no direction known: ATP2B4 [DIP, HINT; PMID 10493800, 19996092, 35271311]; CACNA1S [ELM, HINT; PMID 19473981]; CALD1 [HPRD, SPIKE; PMID 11736632, 9003189, 16189514]; [this gene product] [HINT, HPRD; PMID 1519061, 16299511, 18384083, 19279214, 19404396, 20953164, 22803592, 23893133, 24419375, 25232683, 27580874, 28045382, 28262393, 29162807, 29429937, 30348784, 30474048, 31883792, 32012279, 33977052, 35768468, 36198791, 36496072, 37192161, 37857637, 38167918, 10075700, 10757985]; CLTA [CA1, Cui2007, Wang; PMID 7836475]; CNN1 [HPRD, SPIKE; PMID 2161834, 2455687, 16189514]; DDX5 [BioGRID, HPRD; PMID 17696464, 7525583]; EDF1 [HPRD, SPIKE; PMID 10816571, 16189514]; FKBP8 [InnateDB, Lit-BM-17; PMID 17942410, 15990872, 17379601]; GAP43 [DIP, HPRD, SPIKE; PMID 8872303, 12805215, 8900147, 16189514]; GRB7 [HPRD, Lit-BM-17; PMID 15806159]; HSP90AA1 [HPRD, SPIKE; PMID 8486648, 16189514]; IQCB1 [IntAct, Lit-BM-17; PMID 21602787, 23446637, 15723066, 21565611, 27173435]; IQCG [HINT, HuRI; PMID 24787902]; IQCN [IntAct, SPIKE; PMID 16189514, 25416956, 17145710]; ITPKA [HINT, HPRD; PMID 25101901, 1660262]; KCNH1 [IntAct, Lit-BM-17; PMID 10880439, 16478480, 20708613]; KCNN2 [DIP, HINT, HPRD; PMID 19815520, 29214998, 29576321, 11323678]; KCNQ2 [HINT, HPRD, SPIKE; PMID 29463698, 37857637, 38167918, 12032157, 16189514]; KRAS [HPRD, Lit-BM-17; PMID 11585916, 12727204]; MYO10 [DOMINO, ELM, HINT, HPRD; PMID 18570893, 20731332, 27580874, 11278607]; MYO1C [HINT, SPIKE; PMID 24636949, 35271311, 17050716]; MYO6 [SPIKE; PMID 15037754, 17145710]; MYO9B [BioGRID, HPRD; PMID 9490638]; MYRIP [CA1, Cui2007, Wang; PMID 10336484, 1469047]; NEUROD1 [HPRD, SPIKE; PMID 10757985, 16189514]; NOS2 [HINT, InnateDB, Lit-BM-17, Wang; PMID 22486744, 28121131, 19358819, 23438482]; PCP4 [HINT, HPRD; PMID 27876793, 14551202]; PHKB [BioGRID, Wang; PMID 2853949]; PPEF1 [HPRD, Lit-BM-17, SPIKE; PMID 12051765, 16189514]
- Binding partners, no direction known: PPEF2 [HPRD, Lit-BM-17, SPIKE; PMID 12051765]; RAB3B [HPRD, SPIKE; PMID 11741295, 16189514]; RALA [HPRD, Lit-BM-17; PMID 9188503, 12034722, 15817490]; RALB [HPRD, Lit-BM-17, SPIKE; PMID 12034722, 16189514]; REL [HPRD, InnateDB; PMID 12556500]; RELA [HPRD, InnateDB; PMID 12556500]; SCN2A [HINT, IntAct; PMID 25232683, 33770503]; SCN5A [BioGRID, DIP, ELM, HINT, IntAct, Lit-BM-17; PMID 15746172, 21167176, 16505387, 22705208, 22331908, 25232683, 25370050, 11807557]; SLC9A1 [BioGRID, HINT, Lit-BM-17, Wang; PMID 12626508, 33655882, 12809501]; SNCA [BioGRID, HINT, HPRD; PMID 12358748, 12610000, 23607618]; TCF4 [HPRD, SPIKE; PMID 10757985, 16189514]; TSC2 [InnateDB, Lit-BM-17; PMID 11811958, 15851513]

Intercellular roles and location: adhesion, cell adhesion, extracellular, intracellular, plasma membrane
SIGNOR pathways: Thyroid Hormone Metabolism; VEGF Signaling
NetPath pathways: Epidermal growth factor receptor (EGFR); T Cell Receptor (TCR)

Target: CALM1
Identifier: P0DP23
Protein name: Calmodulin-1